# BCL2L2
Type: protein
Organism: Homo sapiens
Identifier: Q92843
Protein name: Bcl-2-like protein 2

Targets:
- BCL2L2 down-regulates BAK1 by binding. PMID 17289999
- BCL2L2 down-regulates BAX by binding. PMID 17452531